NLRP4: innate immunity interactions
Curated in InnateDB. Organism: Homo sapiens.

- BECN1 physically associates with NLRP4 (physical association). anti bait coimmunoprecipitation, epithelial cell, cervical cancer cell line, PMID 21209283